ModelSEED biochemistry: EC 1.14.99 (part 2 of 3)

324 reactions.

RXN-8318.c (rxn24805): 1-(9Z,12Z-octadecadienoyl)-2-hexadecanoyl-sn-glycero-3-phospho-(1'-sn-glycerol) <=> 2 H+ + 1-(9Z,12Z-octadecadienoyl)-2-(3E-hexadecenoyl)-sn-glycero-3-phospho-(1'-sn-glycerol). EC 1.14.99.-; dG'0 2.0 +/- 0.5 kcal/mol (eQuilibrator); MetaCyc RXN-8318; not balanced as written (CI:2)
RXN-8318.d (rxn24806): 1-(9Z,12Z-octadecadienoyl)-2-hexadecanoyl-sn-glycero-3-phospho-(1'-sn-glycerol) <=> 2 H+ + 1-(9Z,12Z-octadecadienoyl)-2-(3E-hexadecenoyl)-sn-glycero-3-phospho-(1'-sn-glycerol). EC 1.14.99.-; dG'0 2.0 +/- 0.5 kcal/mol (eQuilibrator); MetaCyc RXN-8318; not balanced as written (CI:2); obsolete duplicate of rxn24805
RXN-8319.c (rxn24807): 1-(9Z,12Z,15Z-octadecatrienoyl)-2-hexadecanoyl-sn-glycero-3-phospho-(1'-sn-glycerol) <=> 2 H+ + 1-(9Z,12Z,15Z-octadecatrienoyl)-2-(3E-hexadecenoyl)-sn-glycero-3-phospho-(1'-sn-glycerol). EC 1.14.99.-; dG'0 2.0 +/- 0.5 kcal/mol (eQuilibrator); MetaCyc RXN-8319; not balanced as written (CI:2)
RXN-8319.d (rxn24808): 1-(9Z,12Z,15Z-octadecatrienoyl)-2-hexadecanoyl-sn-glycero-3-phospho-(1'-sn-glycerol) <=> 2 H+ + 1-(9Z,12Z,15Z-octadecatrienoyl)-2-(3E-hexadecenoyl)-sn-glycero-3-phospho-(1'-sn-glycerol). EC 1.14.99.-; dG'0 2.0 +/- 0.5 kcal/mol (eQuilibrator); MetaCyc RXN-8319; not balanced as written (CI:2); obsolete duplicate of rxn24807
RXN-8320.r (rxn24809): 1,2-(9Z-octadecenoyl)-sn-glycero-3-phosphocholine <=> 2 H+ + 1-18:2-2-18:1-phosphatidylcholine. EC 1.14.99.-; dG'0 2.0 +/- 0.5 kcal/mol (eQuilibrator); MetaCyc RXN-8320; not balanced as written (CI:2); obsolete duplicate of rxn22846
RXN-8321.r (rxn24810): 1-18:2-2-18:1-phosphatidylcholine <=> 2 H+ + 1-18:3-2-18:1-phosphatidylcholine. EC 1.14.99.-; dG'0 2.0 +/- 0.5 kcal/mol (eQuilibrator); MetaCyc RXN-8321; not balanced as written (CI:2); obsolete duplicate of rxn22852
RXN-8322.r (rxn24811): 1-(9Z-octadecenoyl)-2-(9Z,12Z-octadecadienoyl)-sn-glycero-3-phosphocholine <=> 2 H+ + 1,2-(9Z,12Z-octadecadienoyl)-sn-glycero-3-phosphocholine. EC 1.14.99.-; dG'0 2.0 +/- 0.5 kcal/mol (eQuilibrator); MetaCyc RXN-8322; not balanced as written (CI:2); obsolete duplicate of rxn22850
RXN-8323.r (rxn24812): 1,2-(9Z,12Z-octadecadienoyl)-sn-glycero-3-phosphocholine <=> 2 H+ + 1-18:3-2-18:2-phosphatidylcholine. EC 1.14.99.-; dG'0 2.0 +/- 0.5 kcal/mol (eQuilibrator); MetaCyc RXN-8323; not balanced as written (CI:2); obsolete duplicate of rxn22849
RXN-8324.r (rxn24813): 1-(9Z-octadecenoyl)-2-(9Z,12Z,15Z-octadecatrienoyl)-sn-glycero-3-phosphocholine <=> 2 H+ + 1-(9Z,12Z-octadecadienoyl)-2-(9Z,12Z,15Z-octadecatrienoyl)-sn-glycero-3-phosphocholine. EC 1.14.99.-; dG'0 2.0 +/- 0.5 kcal/mol (eQuilibrator); MetaCyc RXN-8324; not balanced as written (CI:2); obsolete duplicate of rxn22855
RXN-8325.r (rxn24814): 1-(9Z,12Z-octadecadienoyl)-2-(9Z,12Z,15Z-octadecatrienoyl)-sn-glycero-3-phosphocholine <=> 2 H+ + 1,2-(9Z,12Z,15Z-octadecatrienoyl)-sn-glycero-3-phosphocholine. EC 1.14.99.-; dG'0 2.0 +/- 0.5 kcal/mol (eQuilibrator); MetaCyc RXN-8325; not balanced as written (CI:2); obsolete duplicate of rxn22845
RXN-8326.r (rxn24815): 1-(9Z-octadecenoyl)-2-(9Z,12Z-octadecadienoyl)-sn-glycero-3-phosphocholine <=> 2 H+ + 1-(9Z-octadecenoyl)-2-(9Z,12Z,15Z-octadecatrienoyl)-sn-glycero-3-phosphocholine. EC 1.14.99.-; dG'0 2.0 +/- 0.5 kcal/mol (eQuilibrator); MetaCyc RXN-8326; not balanced as written (CI:2); obsolete duplicate of rxn22854
RXN-8327.r (rxn24816): 1,2-(9Z-octadecenoyl)-sn-glycero-3-phosphocholine <=> 2 H+ + 1-(9Z-octadecenoyl)-2-(9Z,12Z-octadecadienoyl)-sn-glycero-3-phosphocholine. EC 1.14.99.-; dG'0 2.0 +/- 0.5 kcal/mol (eQuilibrator); MetaCyc RXN-8327; not balanced as written (CI:2); obsolete duplicate of rxn22847
RXN-8328.r (rxn24817): 1-18:2-2-18:1-phosphatidylcholine <=> 2 H+ + 1,2-(9Z,12Z-octadecadienoyl)-sn-glycero-3-phosphocholine. EC 1.14.99.-; dG'0 2.0 +/- 0.5 kcal/mol (eQuilibrator); MetaCyc RXN-8328; not balanced as written (CI:2); obsolete duplicate of rxn22848
RXN-8329.r (rxn24818): 1,2-(9Z,12Z-octadecadienoyl)-sn-glycero-3-phosphocholine <=> 2 H+ + 1-(9Z,12Z-octadecadienoyl)-2-(9Z,12Z,15Z-octadecatrienoyl)-sn-glycero-3-phosphocholine. EC 1.14.99.-; dG'0 2.0 +/- 0.5 kcal/mol (eQuilibrator); MetaCyc RXN-8329; not balanced as written (CI:2); obsolete duplicate of rxn22851
RXN-8330.r (rxn24819): 1-18:3-2-18:1-phosphatidylcholine <=> 2 H+ + 1-18:3-2-18:2-phosphatidylcholine. EC 1.14.99.-; dG'0 2.0 +/- 0.5 kcal/mol (eQuilibrator); MetaCyc RXN-8330; not balanced as written (CI:2); obsolete duplicate of rxn22853
RXN-8331.r (rxn24820): 1-18:3-2-18:2-phosphatidylcholine <=> 2 H+ + 1,2-(9Z,12Z,15Z-octadecatrienoyl)-sn-glycero-3-phosphocholine. EC 1.14.99.-; dG'0 2.0 +/- 0.5 kcal/mol (eQuilibrator); MetaCyc RXN-8331; not balanced as written (CI:2); obsolete duplicate of rxn22844
RXN-8360.r (rxn24856): 1-Hexadecanoyl-2-(9Z-octadecenoyl)-sn-glycero-3-phosphocholine <=> 2 H+ + 1-16:0-2-18:2-phosphatidylcholine. EC 1.14.99.-; dG'0 2.0 +/- 0.5 kcal/mol (eQuilibrator); MetaCyc RXN-8360; not balanced as written (CI:2); obsolete duplicate of rxn22856
RXN-8363.c (rxn24859): 1-18:1-2-16:0-digalactosyldiacylglycerol <=> 2 H+ + 1-18:2-2-16:0-digalactosyldiacylglycerol. EC 1.14.99.-; dG'0 2.0 +/- 0.5 kcal/mol (eQuilibrator); MetaCyc RXN-8363; not balanced as written (CI:2)
RXN-8363.d (rxn24860): 1-18:1-2-16:0-digalactosyldiacylglycerol <=> 2 H+ + 1-18:2-2-16:0-digalactosyldiacylglycerol. EC 1.14.99.-; dG'0 2.0 +/- 0.5 kcal/mol (eQuilibrator); MetaCyc RXN-8363; not balanced as written (CI:2); obsolete duplicate of rxn24859
RXN-8364.c (rxn24861): 1-18:2-2-16:0-digalactosyldiacylglycerol <=> 2 H+ + 1-18:3-2-16:0-digalactosyldiacylglycerol. EC 1.14.99.-; dG'0 2.0 +/- 0.5 kcal/mol (eQuilibrator); MetaCyc RXN-8364; not balanced as written (CI:2)
RXN-8364.d (rxn24862): 1-18:2-2-16:0-digalactosyldiacylglycerol <=> 2 H+ + 1-18:3-2-16:0-digalactosyldiacylglycerol. EC 1.14.99.-; dG'0 2.0 +/- 0.5 kcal/mol (eQuilibrator); MetaCyc RXN-8364; not balanced as written (CI:2); obsolete duplicate of rxn24861, rxn33402
RXN-8365.c (rxn24863): 1-16:0-2-18:2-digalactosyldiacylglycerol <=> 2 H+ + 1-16:0-2-18:3-digalactosyldiacylglycerol. EC 1.14.99.-; dG'0 2.0 +/- 0.5 kcal/mol (eQuilibrator); MetaCyc RXN-8365; not balanced as written (CI:2)
RXN-8365.d (rxn24864): 1-16:0-2-18:2-digalactosyldiacylglycerol <=> 2 H+ + 1-16:0-2-18:3-digalactosyldiacylglycerol. EC 1.14.99.-; dG'0 2.0 +/- 0.5 kcal/mol (eQuilibrator); MetaCyc RXN-8365; not balanced as written (CI:2); obsolete duplicate of rxn24863
RXN-8366.c (rxn24865): 1,2-(9Z,12Z-octadecadienoyl)-3-O-beta-D-galactosyl-sn-glycerol <=> 2 H+ + 1-18:3-2-18:2-monogalactosyldiacylglycerol. EC 1.14.99.-; dG'0 2.0 +/- 0.5 kcal/mol (eQuilibrator); MetaCyc RXN-8366; not balanced as written (CI:2)
RXN-8366.d (rxn24866): 1,2-(9Z,12Z-octadecadienoyl)-3-O-beta-D-galactosyl-sn-glycerol <=> 2 H+ + 1-18:3-2-18:2-monogalactosyldiacylglycerol. EC 1.14.99.-; dG'0 2.0 +/- 0.5 kcal/mol (eQuilibrator); MetaCyc RXN-8366; not balanced as written (CI:2); obsolete duplicate of rxn24865, rxn32024
RXN-8367.c (rxn24867): 1,2-(9Z,12Z-octadecadienoyl)-3-O-beta-D-galactosyl-sn-glycerol <=> 2 H+ + 1-(9Z,12Z-octadecadienoyl)-2-(9Z,12Z,15Z-octadecatrienoyl)-3-O-beta-D-galactosyl-sn-glycerol. EC 1.14.99.-; dG'0 2.0 +/- 0.5 kcal/mol (eQuilibrator); MetaCyc RXN-8367; not balanced as written (CI:2)
RXN-8367.d (rxn24868): 1,2-(9Z,12Z-octadecadienoyl)-3-O-beta-D-galactosyl-sn-glycerol <=> 2 H+ + 1-(9Z,12Z-octadecadienoyl)-2-(9Z,12Z,15Z-octadecatrienoyl)-3-O-beta-D-galactosyl-sn-glycerol. EC 1.14.99.-; dG'0 2.0 +/- 0.5 kcal/mol (eQuilibrator); MetaCyc RXN-8367; not balanced as written (CI:2); obsolete duplicate of rxn24867, rxn31761
RXN-8368.c (rxn24869): 1-(9Z,12Z-octadecadienoyl)-2-(9Z,12Z,15Z-octadecatrienoyl)-3-O-beta-D-galactosyl-sn-glycerol <=> 2 H+ + 1,2-(9Z,12Z,15Z-octadecatrienoyl)-3-O-beta-D-galactosyl-sn-glycerol. EC 1.14.99.-; dG'0 2.0 +/- 0.5 kcal/mol (eQuilibrator); MetaCyc RXN-8368; not balanced as written (CI:2)
RXN-8368.d (rxn24870): 1-(9Z,12Z-octadecadienoyl)-2-(9Z,12Z,15Z-octadecatrienoyl)-3-O-beta-D-galactosyl-sn-glycerol <=> 2 H+ + 1,2-(9Z,12Z,15Z-octadecatrienoyl)-3-O-beta-D-galactosyl-sn-glycerol. EC 1.14.99.-; dG'0 2.0 +/- 0.5 kcal/mol (eQuilibrator); MetaCyc RXN-8368; not balanced as written (CI:2); obsolete duplicate of rxn24869
RXN-8369.c (rxn24871): 1-18:3-2-18:2-monogalactosyldiacylglycerol <=> 2 H+ + 1,2-(9Z,12Z,15Z-octadecatrienoyl)-3-O-beta-D-galactosyl-sn-glycerol. EC 1.14.99.-; dG'0 2.0 +/- 0.5 kcal/mol (eQuilibrator); MetaCyc RXN-8369; not balanced as written (CI:2)
RXN-8369.d (rxn24872): 1-18:3-2-18:2-monogalactosyldiacylglycerol <=> 2 H+ + 1,2-(9Z,12Z,15Z-octadecatrienoyl)-3-O-beta-D-galactosyl-sn-glycerol. EC 1.14.99.-; dG'0 2.0 +/- 0.5 kcal/mol (eQuilibrator); MetaCyc RXN-8369; not balanced as written (CI:2); obsolete duplicate of rxn24871
RXN-8388.c (rxn24882): Palmitoyl-ACP <=> 3 H+ + Delta6-hexadecenoyl-ACPs. EC 1.14.99.-; MetaCyc RXN-8388; not balanced as written (CI:5)
RXN-8389.c (rxn24883): O2 + Palmitoyl-ACP + Donor-H2 <=> 2 H2O + Acceptor + Palmitoleoyl-ACPs. EC 1.14.99.-; MetaCyc RXN-8389; not balanced as written (CPDFORMERROR)
RXN-8389.d (rxn24884): O2 + Palmitoyl-ACP + Donor-H2 <=> 2 H2O + Acceptor + Palmitoleoyl-ACPs. EC 1.14.99.-; MetaCyc RXN-8389; not balanced as written (CPDFORMERROR); obsolete duplicate of rxn24883
RXN-8390.c (rxn24885): O2 + Palmitoyl-ACP + Donor-H2 <=> 2 H2O + Acceptor + Delta4-hexadecenoyl-ACPs. EC 1.14.99.-; MetaCyc RXN-8390; not balanced as written (CPDFORMERROR)
RXN-8390.d (rxn24886): O2 + Palmitoyl-ACP + Donor-H2 <=> 2 H2O + Acceptor + Delta4-hexadecenoyl-ACPs. EC 1.14.99.-; MetaCyc RXN-8390; not balanced as written (CPDFORMERROR); obsolete duplicate of rxn24885
diaponeurosporene oxygenase (rxn25489): O2 + 4,4'-Diaponeurosporene + Donor-H2 <=> H2O + 4,4'-Diaponeurosporen-4-al + Acceptor. EC 1.14.99.-; MetaCyc RXN-9306; not balanced as written (CPDFORMERROR)
RXN-9616.c (rxn25703): 16:1-delta9-CoA <=> 2 H+ + 16:2-delta9,12-CoA. EC 1.14.99.-; dG'0 2.0 +/- 0.5 kcal/mol (eQuilibrator); MetaCyc RXN-9616; not balanced as written (CI:2)
RXN-9617.c (rxn25704): 16:2-delta9,12-CoA <=> 2 H+ + 16:3-delta9,12,15-CoA. EC 1.14.99.-; dG'0 2.7 +/- 0.6 kcal/mol (eQuilibrator); MetaCyc RXN-9617; not balanced as written (CI:2)
TCCOL-RXN.c (rxn27277): NADH + O2 + H+ + Toluate => H2O + NAD + 4-carboxybenzyl alcohol. EC 1.14.99.-; MetaCyc TCCOL-RXN
RXN-7883.e (rxn28373): 2 O2 + beta-Carotene => 2 beta-Ionone + 4,9-dimethyldodeca-2,4,6,8,10-pentaene-1,12-dial. EC 1.14.99.-; MetaCyc RXN-7883; obsolete duplicate of rxn24496, rxn28374
RXN-7883.v (rxn28374): 2 O2 + beta-Carotene => 2 beta-Ionone + 4,9-dimethyldodeca-2,4,6,8,10-pentaene-1,12-dial. EC 1.14.99.-; MetaCyc RXN-7883; obsolete duplicate of rxn24496, rxn28373
RXN-8023.d (rxn28384): O2 + Phytoene + Donor-H2 <=> 2 H2O + Phytofluene + Acceptor. EC 1.14.99.-; not balanced as written (CPDFORMERROR)
RXN-8024.d (rxn28385): O2 + Phytofluene + Donor-H2 <=> 2 H2O + zeta-Carotene + Acceptor. EC 1.14.99.-; not balanced as written (CPDFORMERROR)
RXN-8186.d (rxn28393): O2 + Canthaxanthin + Donor-H2 <=> H2O + Adonirubin + Acceptor. EC 1.14.99.-; MetaCyc RXN-8186; not balanced as written (CPDFORMERROR); obsolete duplicate of rxn24671
RXN-8187.d (rxn28394): O2 + Adonirubin + Donor-H2 <=> H2O + Acceptor + 3,3'-dihydroxy-4,4'-diketo-beta,beta-carotene. EC 1.14.99.-; MetaCyc RXN-8187; not balanced as written (CPDFORMERROR); obsolete duplicate of rxn24672
phytoene dehydrogenase, chloroplast / phytoene desaturase (PDS) (rxn31261): Phytofluene <=> zeta-Carotene. EC 1.14.99.-; also called phytoene dehydrogenase, phytoene desaturase (PDS); not balanced as written (CPDFORMERROR)
RXN-8367 (rxn31761): 1,2-(9Z,12Z-octadecadienoyl)-3-O-beta-D-galactosyl-sn-glycerol <=> 2 H+ + 1-(9Z,12Z-octadecadienoyl)-2-(9Z,12Z,15Z-octadecatrienoyl)-3-O-beta-D-galactosyl-sn-glycerol. EC 1.14.99.-; dG'0 2.0 +/- 0.5 kcal/mol (eQuilibrator); MetaCyc RXN-8367; not balanced as written (CI:2); obsolete duplicate of rxn24867, rxn24868
RXN-8303 (rxn31813): 1-(9Z-octadecenoyl)-2-(7Z,10Z-hexadecadienoyl)-3-O-beta-D-galactosyl-sn-glycerol <=> 2 H+ + 1-(9Z-octadecenoyl)-2-(7Z,10Z,13Z-hexadecatrienoyl)-3-O-beta-D-galactosyl-sn-glycerol. EC 1.14.99.-; dG'0 2.0 +/- 0.5 kcal/mol (eQuilibrator); MetaCyc RXN-8303; not balanced as written (CI:2); obsolete duplicate of rxn24779, rxn24780
RXN-8366 (rxn32024): 1,2-(9Z,12Z-octadecadienoyl)-3-O-beta-D-galactosyl-sn-glycerol <=> 2 H+ + 1-18:3-2-18:2-monogalactosyldiacylglycerol. EC 1.14.99.-; dG'0 2.0 +/- 0.5 kcal/mol (eQuilibrator); MetaCyc RXN-8366; not balanced as written (CI:2); obsolete duplicate of rxn24865, rxn24866
- (rxn32292): 15-cis-Phytoene <=> 4 H+ + 9,9'-Di-cis-zeta-carotene. EC 1.14.99.-; KEGG R07510; not balanced as written (CI:4); obsolete duplicate of rxn15681
RXN-8369 (rxn32331): 1-18:3-2-18:2-monogalactosyldiacylglycerol => H2O + 1,2-(9Z,12Z,15Z-octadecatrienoyl)-3-O-beta-D-galactosyl-sn-glycerol. EC 1.14.99.-; not balanced as written (MI:O:1)
RXN-8369 (rxn32332): 1-18:3-2-18:2-monogalactosyldiacylglycerol => H2O + 1,2-(9Z,12Z,15Z-octadecatrienoyl)-3-O-beta-D-galactosyl-sn-glycerol. EC 1.14.99.-; not balanced as written (MI:O:1); obsolete duplicate of rxn32331
RXN-8306 (rxn32341): 1-(9Z,12Z-octadecadienoyl)-2-(7Z,10Z-hexadecadienoyl)-3-O-beta-D-galactosyl-sn-glycerol <=> 2 H+ + 1-(9Z,12Z-octadecadienoyl)-2-(7Z,10Z,13Z-hexadecatrienoyl)-3-O-beta-D-galactosyl-sn-glycerol. EC 1.14.99.-; dG'0 2.0 +/- 0.5 kcal/mol (eQuilibrator); MetaCyc RXN-8306; not balanced as written (CI:2); obsolete duplicate of rxn24785, rxn24786
RXN-8301 (rxn32342): 1-(9Z,12Z-octadecadienoyl)-2-(7Z,10Z,13Z-hexadecatrienoyl)-3-O-beta-D-galactosyl-sn-glycerol <=> 2 H+ + 1-(9Z,12Z,15Z-octadecatrienoyl)-2-(7Z,10Z,13Z-hexadecatrienoyl)-3-O-beta-D-galactosyl-sn-glycerol. EC 1.14.99.-; dG'0 2.0 +/- 0.5 kcal/mol (eQuilibrator); MetaCyc RXN-8301; not balanced as written (CI:2); obsolete duplicate of rxn24775, rxn24776
RXN-8368 (rxn32597): 1-(9Z,12Z-octadecadienoyl)-2-(9Z,12Z,15Z-octadecatrienoyl)-3-O-beta-D-galactosyl-sn-glycerol => H2O + 1,2-(9Z,12Z,15Z-octadecatrienoyl)-3-O-beta-D-galactosyl-sn-glycerol. EC 1.14.99.-; not balanced as written (MI:O:1)
RXN-8368 (rxn32601): 1-(9Z,12Z-octadecadienoyl)-2-(9Z,12Z,15Z-octadecatrienoyl)-3-O-beta-D-galactosyl-sn-glycerol => H2O + 1,2-(9Z,12Z,15Z-octadecatrienoyl)-3-O-beta-D-galactosyl-sn-glycerol. EC 1.14.99.-; not balanced as written (MI:O:1); obsolete duplicate of rxn32597
RXN-8295 (rxn32829): 1-(9Z,12Z-octadecadienoyl)-2-hexadecanoyl-3-O-beta-D-galactosyl-sn-glycerol <=> 2 H+ + 1-(9Z,12Z,15Z-octadecatrienoyl)-2-hexadecanoyl-3-O-beta-D-galactosyl-sn-glycerol. EC 1.14.99.-; dG'0 2.0 +/- 0.5 kcal/mol (eQuilibrator); MetaCyc RXN-8295; not balanced as written (CI:2); obsolete duplicate of rxn24763, rxn24764
RXN-8309 (rxn32950): 1-(9Z,12Z,15Z-octadecatrienoyl)-2-(7Z,10Z-hexadecadienoyl)-3-O-beta-D-galactosyl-sn-glycerol <=> 2 H+ + 1-(9Z,12Z,15Z-octadecatrienoyl)-2-(7Z,10Z,13Z-hexadecatrienoyl)-3-O-beta-D-galactosyl-sn-glycerol. EC 1.14.99.-; dG'0 2.0 +/- 0.5 kcal/mol (eQuilibrator); MetaCyc RXN-8309; not balanced as written (CI:2); obsolete duplicate of rxn24791, rxn24792
RXN-8299 (rxn33283): 1-(9Z,12Z-octadecadienoyl)-2-(7Z,10Z-hexadecadienoyl)-3-O-beta-D-galactosyl-sn-glycerol <=> 2 H+ + 1-(9Z,12Z,15Z-octadecatrienoyl)-2-(7Z,10Z-hexadecadienoyl)-3-O-beta-D-galactosyl-sn-glycerol. EC 1.14.99.-; dG'0 2.0 +/- 0.5 kcal/mol (eQuilibrator); MetaCyc RXN-8299; not balanced as written (CI:2); obsolete duplicate of rxn24771, rxn24772
RXN-8364 (rxn33402): 1-18:2-2-16:0-digalactosyldiacylglycerol <=> 2 H+ + 1-18:3-2-16:0-digalactosyldiacylglycerol. EC 1.14.99.-; dG'0 2.0 +/- 0.5 kcal/mol (eQuilibrator); MetaCyc RXN-8364; not balanced as written (CI:2); obsolete duplicate of rxn24861, rxn24862
RXN-8297 (rxn33759): 1-(9Z,12Z-octadecadienoyl)-2-(7Z-hexadecenoyl)-3-O-beta-D-galactosyl-sn-glycerol <=> 2 H+ + 1-(9Z,12Z,15Z-octadecatrienoyl)-2-(7Z-hexadecenoyl)-3-O-beta-D-galactosyl-sn-glycerol. EC 1.14.99.-; dG'0 2.0 +/- 0.5 kcal/mol (eQuilibrator); MetaCyc RXN-8297; not balanced as written (CI:2); obsolete duplicate of rxn24767, rxn24768
(16:1) Desaturase (rxn33900): NADH + O2 + H+ + Palmitate <=> 2 H2O + NAD + hexadecenoate. EC 1.14.99.-
(16:1) Desaturase (rxn33901): NADH + O2 + 3 H+ => 2 H2O + NAD. EC 1.14.99.-; not balanced as written (CI:-2)
(16:2) Desaturase (rxn33902): NADH + O2 + H+ + hexadecenoate <=> 2 H2O + NAD + Hexadecadienoic Acid. EC 1.14.99.-; not balanced as written (CPDFORMERROR)
(16:3) Desaturase (rxn33903): NADH + O2 + 3 H+ + Hexadecadienoic Acid <=> 2 H2O + NAD + Hexadecatrienoic Acid. EC 1.14.99.-; not balanced as written (CPDFORMERROR)
(16:4) Desaturase (rxn33904): NADH + O2 + 3 H+ + Hexadecatrienoic Acid <=> 2 H2O + NAD + Hexadecatetraenoic Acid. EC 1.14.99.-; not balanced as written (CPDFORMERROR)
(18:1) Desaturase (rxn33907): NADH + O2 + H+ + ocdca <=> 2 H2O + NAD + octadecenoate. EC 1.14.99.-
(18:2) Desaturase (rxn33908): NADH + O2 + H+ + octadecenoate <=> 2 H2O + NAD + Octadecadienoic Acid. EC 1.14.99.-; not balanced as written (CPDFORMERROR)
(18:3) Desaturase (rxn33909): NADH + O2 + 3 H+ + Octadecadienoic Acid <=> 2 H2O + NAD + Octadecatrienoic Acid. EC 1.14.99.-; not balanced as written (CPDFORMERROR)
(18:4) Desaturase (rxn33910): NADH + O2 + H+ + Octadecatrienoic Acid <=> 2 H2O + NAD + Stearidonic acid. EC 1.14.99.-; not balanced as written (CPDFORMERROR)
RXN-8218.d (rxn37792): O2 + 4-ketotorulene + Donor-H2 <=> H2O + Acceptor + 3-hydroxy-3'-4'-didehydro-beta,psi-caroten-4-one. EC 1.14.99.-; MetaCyc RXN-8218; not balanced as written (CPDFORMERROR); obsolete duplicate of rxn24700
RXN-8388.m (rxn37793): Palmitoyl-ACP <=> 3 H+ + Delta6-hexadecenoyl-ACPs. EC 1.14.99.-; MetaCyc RXN-8388; not balanced as written (CI:5); obsolete duplicate of rxn24882
unnamed reaction (rxn42334): O2 + Donor-H2 + 4,6--diprenylphlormethylbutanophenone <=> H2O + Acceptor + adhumulone. EC 1.14.99.M4; MetaCyc RXN-18452; not balanced as written (CPDFORMERROR)
unnamed reaction (rxn44781): 2 O2 + 4,4'-Diaponeurosporene + 2 Donor-H2 <=> 3 H2O + 4,4'-Diaponeurosporen-4-al + 2 Acceptor. EC 1.14.99.M5; MetaCyc RXN-9306; not balanced as written (CPDFORMERROR)
unnamed reaction (rxn44984): O2 + chi,chi-carotene + Donor-H2 <=> H2O + Acceptor + 18-hydroxy-chi,chi-carotene. EC 1.14.99.M6; MetaCyc RXN-10650; not balanced as written (CPDFORMERROR)
unnamed reaction (rxn45661): 2 O2 + 2 Donor-H2 + 7,8-dihydro-neoxanthin <=> 3 H2O + 2 Acceptor + 8-oxo-trans-neoxanthin. EC 1.14.99.M8; MetaCyc RXN-19197; not balanced as written (CPDFORMERROR)
Prostaglandin H2:oxygen oxidoreductase (rxn00053): O2 + 2 Prostaglandin H2 <=> 2 PGG2. EC 1.14.99.1
Arachidonate:oxygen oxidoreductase (rxn01163): 2 O2 + Arachidonate => PGG2. EC 1.14.99.1; KEGG R01590; MetaCyc RXN-16678; Rhea 42596, 42597, 42598, 42599
Arachidonate,reduced acceptor:oxygen oxidoreductase (rxn06021): 2 O2 + Arachidonate + AH2 <=> H2O + Prostaglandin H2 + A. EC 1.14.99.1; KEGG R01599; not balanced as written (MI:H:2/N:1/R:1)
reduced acceptor:prostaglandin G2 oxidoreductase (rxn14018): H2O + Prostaglandin H2 + A <=> PGG2 + AH2. EC 1.14.99.1; KEGG R00073; not balanced as written (MI:H:-2/N:-1/R:-1)
prostaglandin synthase (rxn20620): 2 O2 + Arachidonate + Donor-H2 <=> H2O + Prostaglandin H2 + Acceptor. EC 1.14.99.1; MetaCyc PROSTAGLANDIN-ENDOPEROXIDE-SYNTHASE-RXN; also called (5Z,8Z,11Z,14Z)-icosa-5,8,11,14-tetraenoate,hydrogen-donor:oxygen oxidoreductase; (PG)H synthase; PG synthetase; fatty acid cyclooxygenase; not balanced as written (CPDFORMERROR)
RXN-10664.c (rxn21018): O2 + 2 H+ + Palmitoyl-CoA + 2 FERROCYTOCHROME-B5 <=> 2 H2O + 16:1-delta9-CoA + 2 FERRICYTOCHROME-B5. EC 1.14.99.1; MetaCyc RXN-10664
RXN-10664.r (rxn21019): O2 + 2 H+ + Palmitoyl-CoA + 2 FERROCYTOCHROME-B5 <=> 2 H2O + 16:1-delta9-CoA + 2 FERRICYTOCHROME-B5. EC 1.14.99.1; MetaCyc RXN-10664; obsolete duplicate of rxn21018
kynurenate:oxygen oxidoreductase (hydroxylating) (rxn02463): NADH + O2 + H+ + Kynurenate => NAD + 7,8-Dihydro-7,8-dihydroxykynurenate. EC 1.14.99.2; KEGG R03439
kynurenate:oxygen oxidoreductase (hydroxylating) (rxn02464): NADPH + O2 + H+ + Kynurenate => NADP + 7,8-Dihydro-7,8-dihydroxykynurenate. EC 1.14.99.2; KEGG R03440
Kynurenate,acceptor:oxygen oxidoreductase (hydroxylating) (rxn06380): O2 + Kynurenate + AH2 <=> 7,8-Dihydro-7,8-dihydroxykynurenate + A. EC 1.14.99.2; KEGG R03441; not balanced as written (MI:H:2/N:1/R:1)
kynurenate 7,8-hydroxylase (rxn19996): O2 + Kynurenate + Donor-H2 <=> 7,8-Dihydro-7,8-dihydroxykynurenate + Acceptor. EC 1.14.99.2; MetaCyc KYNURENINE-78-HYDROXYLASE-RXN; also called kynurenate,hydrogen-donor:oxygen oxidoreductase (hydroxylating); kynurenic acid hydroxylase; kynurenic hydroxylase; kynurenine 7,8-hydroxylase; not balanced as written (CPDFORMERROR)
Heme, hydrogen-donor:oxygen oxidoreductase (alpha-methylene-oxydizing, hydroxylating) (rxn05808): 3 O2 + Heme + 3 AH2 <=> 3 H2O + CO + Biliverdin + Fe+2 + 3 A. EC 1.14.99.3; KEGG R00311; also called (alpha-methylene-oxydizing, hydroxylating); Heme, hydrogen-donor:oxygen oxidoreductase; not balanced as written (MI:H:9/N:3/R:3|CI:3)
Hemoglobin:oxygen oxidoreductase (alpha-methylene-oxydizing, hydroxylating) (rxn06455): 3 O2 + FADH2 + Hemoglobin <=> 3 H2O + FAD + CO + Biliverdin + Fe+3 + Globin. EC 1.14.99.3; KEGG R03683; also called Hemoglobin:oxygen oxidoreductase (alpha-methylene-oxydizing,; hydroxylating); not balanced as written (CPDFORMERROR)
heme oxygenase (decyclizing) (rxn19885): 3 O2 + Heme + 2 H+ + 3 Donor-H2 <=> 3 H2O + CO + Biliverdin + Fe+2 + 3 Acceptor. EC 1.14.99.3; MetaCyc HEME-OXYGENASE-DECYCLIZING-RXN; also called ORP33 proteins; haem oxidase; haem oxygenase; heme oxidase; not balanced as written (CPDFORMERROR)
heme oxygenase (decyclizing) (rxn19886): 3 O2 + Heme + 2 H+ + 3 Donor-H2 <=> 3 H2O + CO + Biliverdin + Fe+2 + 3 Acceptor. EC 1.14.99.3; MetaCyc HEME-OXYGENASE-DECYCLIZING-RXN; also called ORP33 proteins; haem oxidase; haem oxygenase; heme oxidase; not balanced as written (CPDFORMERROR); obsolete duplicate of rxn19885
Progesterone,hydrogen-donor:oxygen oxidoreductase (hydroxylating) (rxn06129): O2 + Progesterone + AH2 <=> H2O + Testosterone acetate + A. EC 1.14.99.4; KEGG R02212; not balanced as written (MI:H:2/N:1/R:1)
progesterone hydroxylase (rxn20615): O2 + Progesterone + Donor-H2 <=> H2O + Testosterone acetate + Acceptor. EC 1.14.99.4; MetaCyc PROGESTERONE-MONOOXYGENASE-RXN; also called progesterone monooxygenase; progesterone,hydrogen-donor:oxygen oxidoreductase (hydroxylating); not balanced as written (CPDFORMERROR)
squalene-2,3-epoxidase (rxn38712): O2 + Supraene + Donor-H2 <=> H2O + Squalene 2,3-oxide + Acceptor. EC 1.14.99.7; also called squalene 2,3-oxidocyclase; squalene epoxidase; squalene hydroxylase; squalene monooxygenase; not balanced as written (CPDFORMERROR)
20alpha-Hydroxycholesterol,hydrogen-donor:oxygen oxidoreductase (17-alpha-hydroxylating) (rxn03320): NADPH + O2 + H+ + 20alpha-Hydroxycholesterol => H2O + NADP + 17alpha,20alpha-Dihydroxycholesterol. EC 1.14.99.9; KEGG R04853; also called (17-alpha-hydroxylating); 20alpha-Hydroxycholesterol,hydrogen-donor:oxygen oxidoreductase
Steroid,hydrogen-donor:oxygen oxidoreductase (17-alpha-hydroxylating) (rxn06103): O2 + AH2 + Steroid <=> H2O + A + 17alpha-Hydroxysteroid. EC 1.14.99.9; KEGG R02131; also called (17-alpha-hydroxylating); Steroid,hydrogen-donor:oxygen oxidoreductase; not balanced as written (MI:H:2/N:1/R:1)
Progesterone,hydrogen-donor:oxygen oxidoreductase (17-alpha-hydroxylating) (rxn06128): O2 + Progesterone + AH2 <=> H2O + 17alpha-Hydroxyprogesterone + A. EC 1.14.99.9; KEGG R02211; also called (17-alpha-hydroxylating); Progesterone,hydrogen-donor:oxygen oxidoreductase; not balanced as written (MI:H:2/N:1/R:1)
Pregnenolone,hydrogen-donor:oxygen oxidoreductase (17-alpha-hydroxylating) (rxn06482): O2 + Pregnenolone + AH2 <=> H2O + 17alpha-Hydroxypregnenolone + A. EC 1.14.99.9; KEGG R03783; also called (17-alpha-hydroxylating); Pregnenolone,hydrogen-donor:oxygen oxidoreductase; not balanced as written (MI:H:2/N:1/R:1)
Steroid,hydrogen-donor:oxygen oxidoreductase (17-alpha-hydroxylating) (rxn06797): H2O + 21-Deoxycortisol + A <=> O2 + 11beta-Hydroxyprogesterone + AH2. EC 1.14.99.9; KEGG R04852; also called (17-alpha-hydroxylating); Steroid,hydrogen-donor:oxygen oxidoreductase; not balanced as written (MI:H:-2/N:-1/R:-1)
17alpha-hydroxypregnenolone,hydrogen-donor:oxygen oxidoreductase (side-chain-cleaving, acetate-formig) (rxn12160): O2 + 17alpha-Hydroxypregnenolone + AH2 <=> H2O + Acetate + DHA + A. EC 1.14.99.9; KEGG R08517; also called 17alpha-hydroxylase/17,20-lyase; not balanced as written (MI:H:1/N:1/R:1|CI:-1)
17alpha-hydroxyprogesterone,hydrogen-donor:oxygen oxidoreductase (side-chain-cleaving, acetate-formig) (rxn12161): O2 + 17alpha-Hydroxyprogesterone + AH2 <=> H2O + Acetate + Androstenedione + A. EC 1.14.99.9; KEGG R08518; also called 17alpha-hydroxylase/17,20-lyase; not balanced as written (MI:H:1/N:1/R:1|CI:-1)
RXN66-340.c (rxn26971): NADPH + O2 + H+ + Pregnenolone => H2O + NADP + 17alpha-Hydroxypregnenolone. EC 1.14.99.9; MetaCyc RXN66-340
progesterone 17-hydroxylase (rxn26984): NADPH + O2 + H+ + Progesterone => H2O + NADP + 17alpha-Hydroxyprogesterone. EC 1.14.99.9; MetaCyc RXN66-355
cytochrome P-45017alpha (rxn27215): O2 + Donor-H2 + Steroids <=> H2O + 17-Alpha-Hydroxysteroids + Acceptor. EC 1.14.99.9; MetaCyc STEROID-17-ALPHA-MONOOXYGENASE-RXN; also called 17alpha-hydroxylase-C17,20 lyase; cytochrome P-450 (P-45017alpha,lyase); steroid 17alpha-hydroxylase; steroid 17alpha-monooxygenase; not balanced as written (CPDFORMERROR)
17alpha-Hydroxypregnenolone,hydrogen-donor:oxygen oxidoreductase (21-hydroxylating) (rxn03196): NADPH + O2 + H+ + 17alpha-Hydroxypregnenolone => H2O + NADP + 17alpha,21-Dihydroxypregnenolone. EC 1.14.99.10; KEGG R04675; also called (21-hydroxylating); 17alpha-Hydroxypregnenolone,hydrogen-donor:oxygen oxidoreductase
Steroid,hydrogen-donor:oxygen oxidoreductase (21-hydroxylating) (rxn06102): O2 + AH2 + Steroid <=> H2O + A + 21-Hydroxysteroid. EC 1.14.99.10; KEGG R02130; not balanced as written (MI:C:2/N:1/O:2/R:1)
Progesterone,hydrogen-donor:oxygen oxidoreductase (21-hydroxylating) (rxn06130): O2 + Progesterone + AH2 <=> H2O + DOC + A. EC 1.14.99.10; KEGG R02213; not balanced as written (MI:H:2/N:1/R:1)
21-Deoxycortisol,hydrogen-donor:oxygen oxidoreductase (21-hydroxylating) (rxn06261): O2 + 21-Deoxycortisol + AH2 <=> H2O + Cortisol + A. EC 1.14.99.10; KEGG R02838; also called (21-hydroxylating); 21-Deoxycortisol,hydrogen-donor:oxygen oxidoreductase; not balanced as written (MI:H:2/N:1/R:1)
17alpha-Hydroxyprogesterone,hydrogen-donor:oxygen oxidoreductase (21-hydroxylating) (rxn06361): O2 + 17alpha-Hydroxyprogesterone + AH2 <=> H2O + Cortodoxone + A. EC 1.14.99.10; KEGG R03326; also called (21-hydroxylating); 17alpha-Hydroxyprogesterone,hydrogen-donor:oxygen oxidoreductase; not balanced as written (MI:H:2/N:1/R:1)
Pregnenolone,hydrogen-donor:oxygen oxidoreductase (21-hydroxylating) (rxn06483): O2 + Pregnenolone + AH2 <=> H2O + 21-Hydroxypregnenolone + A. EC 1.14.99.10; KEGG R03784; not balanced as written (MI:H:2/N:1/R:1)
11beta-Hydroxyprogesterone,hydrogen-donor:oxygen oxidoreductase (21-hydroxylating) (rxn06505): O2 + 11beta-Hydroxyprogesterone + AH2 <=> H2O + Corticosterone + A. EC 1.14.99.10; KEGG R03849; also called (21-hydroxylating); 11beta-Hydroxyprogesterone,hydrogen-donor:oxygen oxidoreductase; not balanced as written (MI:H:2/N:1/R:1)